MNXR194680: reaction in the MetaNetX namespace

Reaction: reduced [NADPH--hemoprotein reductase] (MNXM1090405) + tetradecanoate (MNXM314) + O2 (MNXM735438) = oxidized [NADPH--hemoprotein reductase] (MNXM1090406) + 10-hydroxytetradecanoate (MNXM29395) + H2O (WATER)
Not balanced or not checked.
Compounds:
- reduced [NADPH--hemoprotein reductase] (MNXM1090405; rheaG:11964)
- tetradecanoate (MNXM314; chebi:30807), C14H27O2, charge -1, SMILES CCCCCCCCCCCCCC(=O)[O-]
- O2 (MNXM735438; chebi:15379), O2, charge 0, SMILES O=O
- oxidized [NADPH--hemoprotein reductase] (MNXM1090406; rheaG:11965)
- 10-hydroxytetradecanoate (MNXM29395; chebi:167545), C14H27O3, charge -1, SMILES CCCCC(O)CCCCCCCCC(=O)[O-]
- H2O (WATER; mnx:WATER), H2O, charge 0, SMILES [H]O[H]

The same reaction in each source database:
- Rhea 66880: tetradecanoate + reduced [NADPH--hemoprotein reductase] + O2 = 10-hydroxytetradecanoate + oxidized [NADPH--hemoprotein reductase] + H2O + H(+)
